A glycan

[Properties]
Mass: 828.7
Composition: (Fruf)1 (Glc)4

This glycan is (Fruf)1 (Glc)4.
KEGG glycan G07254

[Cross-references]
CCSD
GlyTouCan: G79126ZL
